iACB23LX: Novel high-quality model of A. baumannii ATCC 17978 (BioModels MODEL2309120001): Reactions with no subsystem (part 8 of 9)
Organism: Acinetobacter baumannii ATCC 17978
1331 reactions and 608 genes.

1021. Fatty acid CoA thioesterase  pentanoate
   H2O + Pentanoyl-CoA => CoA + H+ + Pentanoate  (cytosol)
   Genes: YP_001086089.1

1022. Fatty acid  CoA ligase  pentanoate
   ATP + CoA + Pentanoate => AMP + Diphosphate + Pentanoyl-CoA  (cytosol)

1023. Acyl-CoA dehydrogenase (pentanoyl-CoA)
   FAD + Pentanoyl-CoA + 2 H+ <=> FADH2 + Pent-2-enoyl-CoA  (cytosol)
   Genes: YP_001083194.1 or YP_001084846.1 or YP_001086010.1

1024. 3 hydroxyacyl Coa dehydratase   3R  3 hydroxypentanoyl CoA
   3 Hydroxpypentoyl CoA <=> H2O + Pent-2-enoyl-CoA  (cytosol)
   Genes: YP_001084847.1

1025. Putrescine transport via ABC system, EC 3.6.3.31
   ATP [cytosol] + H2O [cytosol] + Putrescine [extracellular space] => ADP [cytosol] + H+ [cytosol] + Phosphate [cytosol] + Putrescine [cytosol]
   Genes: YP_001084391.1 or YP_001085397.1

1026. Putrescine transport via diffusion (extracellular to periplasm)
   Putrescine [extracellular space] <=> Putrescine [periplasm]

1027. Putrescine transport in via proton symport
   H+ [periplasm] + Putrescine [periplasm] => H+ [cytosol] + Putrescine [cytosol]
   Genes: YP_001084117.1 or YP_001085716.1

1028. PY5CCR
   L 1 Pyrroline 3 hydroxy 5 carboxylate + NADH + 2 H+ => Trans 4 Hydroxy L proline + NAD+  (cytosol)
   Genes: YP_001083661.1 or YP_001084260.1

1029. PY5CCR2
   L 1 Pyrroline 3 hydroxy 5 carboxylate + NADPH + 2 H+ => Trans 4 Hydroxy L proline + NADP+  (cytosol)
   Genes: YP_001083661.1 or YP_001084260.1

1030. PY5CDHE
   L 1 Pyrroline 3 hydroxy 5 carboxylate + 2 H2O + NADP+ => L erythro 4 Hydroxyglutamate + H+ + NADPH  (cytosol)
   Genes: YP_001084557.1

1031. Pyridoxal oxidase, EC 1.4.3.5
   2 Hydrogen peroxide + Pyridoxamine => 2 H2O + Ammonium + 0.5 O2 + Pyridoxal  (cytosol)
   Genes: YP_001086310.1

1032. Pyruvate transport in via proton symport
   H+ [extracellular space] + Pyruvate [extracellular space] => H+ [cytosol] + Pyruvate [cytosol]
   Genes: YP_001085351.1

1033. Pyruvate transport via diffusion (extracellular to periplasm)
   Pyruvate [extracellular space] <=> Pyruvate [periplasm]
   Genes: YP_001083918.1 or YP_001084067.1

1034. Pyruvate reversible transport via proton symport (periplasm)
   H+ [periplasm] + Pyruvate [periplasm] => H+ [cytosol] + Pyruvate [cytosol]

1035. Quinol monooxygenase (Ubiquinol-8)
   2 O2 + Ubiquinol-8 => 2 H+ + 2 Superoxide anion + Ubiquinone-8  (cytosol)
   Genes: YP_001086148.1

1036. Riboflavin kinase
   ATP + Riboflavin + H+ => ADP + FMN C17H19N4O9P  (cytosol)

1037. 3 hydroxyacyl Coa dehydratase   3R  3 hydroxyhexanoyl CoA
   (R)-Hydroxyhexanoyl-CoA <=> H2O + Trans-Hex-2-enoyl-CoA  (cytosol)
   Genes: YP_001084847.1

1038. R 3 Hydroxy acid transport diffusion C100  extracellular to periplasm
   3 hydroxydecanoic acid [periplasm] <=> 3 hydroxydecanoic acid [extracellular space]

1039. R 3 Hydroxy acid transport diffusion C100   periplasm
   3 hydroxydecanoic acid [periplasm] <=> 3 hydroxydecanoic acid [cytosol]

1040. R 3 Hydroxy acid transport diffusion C101  extracellular to periplasm
   3 Hydroxy 4Z decenic acid [periplasm] <=> 3 Hydroxy 4Z decenic acid [extracellular space]

1041. R 3 Hydroxy acid transport diffusion C101   periplasm
   3 Hydroxy 4Z decenic acid [periplasm] <=> 3 Hydroxy 4Z decenic acid [cytosol]

1042. R 3 Hydroxyacid Acyl CoA Synthetase  C101
   3 Hydroxy 4Z decenic acid + ATP + CoA + 3 H+ => 3 Hydroxy 4Z decenoyl CoA + AMP + Diphosphate  (cytosol)

1043. 3 hydroxyacyl Coa dehydratase   R  3 hydroxy  4Z  decenyl CoA
   3 Hydroxy 4Z decenoyl CoA <=> 2 trans 4 cis decadienoyl CoA + H2O  (cytosol)
   Genes: YP_001084847.1

1044. 2 4 dienoyl CoA reductase
   2 trans 4 cis decadienoyl CoA + NADPH => 3 H+ + Trans-Dec-2-enoyl-CoA + NADP+  (cytosol)
   Genes: YP_001084934.1

1045. R hydroxy phenyl acyl CoA thioesterase  C101
   3 Hydroxy 4Z decenoyl CoA + H2O => 3 Hydroxy 4Z decenic acid + CoA + 4 H+  (cytosol)
   Genes: YP_001086089.1

1046. R 3 Hydroxy acid transport diffusion C50  extracellular to periplasm
   3 Hydroxypentanoic acid [periplasm] <=> 3 Hydroxypentanoic acid [extracellular space]

1047. R 3 Hydroxy acid transport diffusion C50   periplasm
   3 Hydroxypentanoic acid [periplasm] <=> 3 Hydroxypentanoic acid [cytosol]

1048. R 3 Hydroxy acid transport diffusion C60  extracellular to periplasm
   3 hydroxyhexanoic acid [periplasm] <=> 3 hydroxyhexanoic acid [extracellular space]

1049. R 3 Hydroxy acid transport diffusion C60   periplasm
   3 hydroxyhexanoic acid [periplasm] <=> 3 hydroxyhexanoic acid [cytosol]

1050. R hydroxy acyl CoA thioesterase  C100
   (R)-Hydroxydecanoyl-CoA + H2O => 3 hydroxydecanoic acid + CoA  (cytosol)
   Genes: YP_001086089.1

1051. R hydroxy acyl CoA thioesterase  C50
   3 Hydroxpypentoyl CoA + H2O => 3 Hydroxypentanoic acid + CoA + 4 H+  (cytosol)
   Genes: YP_001086089.1

1052. R hydroxy acyl CoA thioesterase  C60
   (R)-Hydroxyhexanoyl-CoA + H2O => 3 hydroxyhexanoic acid + CoA  (cytosol)
   Genes: YP_001086089.1

1053. R hydroxy phenyl acyl CoA thioesterase  Phenyl C40
   3 Hydroxyphenylbutanoyl CoA + H2O => 3 Hydroxyphenylbutanoic acid + CoA + 4 H+  (cytosol)
   Genes: YP_001086089.1

1054. R 3 Hydroxyphenyl acid transport diffusion C40   periplasm
   3 Hydroxyphenylbutanoic acid [periplasm] <=> 3 Hydroxyphenylbutanoic acid [cytosol]

1055. R  Hydroxyacyl CoANADP oxidoreductase
   3 Oxophenyldecanoyl CoA + H+ + NADPH <=> 3 Hydroxyphenyldecanoyl CoA + NADP+  (cytosol)

1056. R hydroxy phenyl acyl CoA thioesterase  Phenyl C100
   3 Hydroxyphenyldecanoyl CoA + H2O => 3 Hydroxy 10 phenyldecanoic acid + CoA + 4 H+  (cytosol)
   Genes: YP_001086089.1

1057. R 3 Hydroxyacid Acyl CoA Synthetase  Phenyl C100
   3 Hydroxy 10 phenyldecanoic acid + ATP + CoA + 3 H+ => 3 Hydroxyphenyldecanoyl CoA + AMP + Diphosphate  (cytosol)

1058. R  Hydroxyacyl CoANADP oxidoreductase
   3 Oxophenylpentanoyl CoA + H+ + NADPH <=> 3 Hydroxyphenylpentanoyl CoA + NADP+  (cytosol)

1059. R hydroxy phenyl acyl CoA thioesterase  Phenyl C50
   3 Hydroxyphenylpentanoyl CoA + H2O => 3 Hydroxy 5 phenylpentanoic acic + CoA + 4 H+  (cytosol)
   Genes: YP_001086089.1

1060. R 3 Hydroxyacid Acyl CoA Synthetase  Phenyl C50
   3 Hydroxy 5 phenylpentanoic acic + ATP + CoA + 3 H+ => 3 Hydroxyphenylpentanoyl CoA + AMP + Diphosphate  (cytosol)

1061. R  Hydroxyacyl CoANADP oxidoreductase
   3 Oxophenylhexanoyl CoA + H+ + NADPH <=> 3 Hydroxyphenylhexanoyl CoA + NADP+  (cytosol)

1062. R hydroxy phenyl acyl CoA thioesterase  Phenyl C60
   3 Hydroxyphenylhexanoyl CoA + H2O => 3 Hydroxy 6 phenylhexanoic acid + CoA + 4 H+  (cytosol)
   Genes: YP_001086089.1

1063. R 3 Hydroxyacid Acyl CoA Synthetase  Phenyl C60
   3 Hydroxy 6 phenylhexanoic acid + ATP + CoA + 3 H+ => 3 Hydroxyphenylhexanoyl CoA + AMP + Diphosphate  (cytosol)

1064. R  Hydroxyacyl CoANADP oxidoreductase
   3 Oxophenylheptanoyl CoA + H+ + NADPH <=> 3 Hydroxyphenylheptanoyl CoA + NADP+  (cytosol)

1065. R hydroxy phenyl acyl CoA thioesterase  Phenyl C70
   3 Hydroxyphenylheptanoyl CoA + H2O => 3 Hydroxy 7 phenylheptanoic acid + CoA + 4 H+  (cytosol)
   Genes: YP_001086089.1

1066. R 3 Hydroxyacid Acyl CoA Synthetase  Phenyl C70
   3 Hydroxy 7 phenylheptanoic acid + ATP + CoA + 3 H+ => 3 Hydroxyphenylheptanoyl CoA + AMP + Diphosphate  (cytosol)

1067. R  Hydroxyacyl CoANADP oxidoreductase
   3 Oxophenyloctanoyl CoA + H+ + NADPH <=> 3 Hydroxyphenyloctanoyl CoA + NADP+  (cytosol)

1068. R hydroxy phenyl acyl CoA thioesterase  Phenyl C80
   3 Hydroxyphenyloctanoyl CoA + H2O => 3 Hydroxy 8 phenyloctanoic acid + CoA + 4 H+  (cytosol)
   Genes: YP_001086089.1

1069. R 3 Hydroxyacid Acyl CoA Synthetase  Phenyl C80
   3 Hydroxy 8 phenyloctanoic acid + ATP + CoA + 3 H+ => 3 Hydroxyphenyloctanoyl CoA + AMP + Diphosphate  (cytosol)

1070. R  Hydroxyacyl CoANADP oxidoreductase
   3 Oxophenylnonanoyl CoA + H+ + NADPH <=> 3 Hydroxyphenylnonanoyl CoA + NADP+  (cytosol)

1071. R hydroxy phenyl acyl CoA thioesterase  Phenyl C90
   3 Hydroxyphenylnonanoyl CoA + H2O => 3 Hydroxy 9 phenylnonanoic acid + CoA + H+  (cytosol)
   Genes: YP_001086089.1

1072. R 3 Hydroxyacid Acyl CoA Synthetase  Phenyl C90
   3 Hydroxy 9 phenylnonanoic acid + ATP + CoA => 3 Hydroxyphenylnonanoyl CoA + AMP + Diphosphate  (cytosol)

1073. R 3 Hydroxyphenyl acid transport diffusion C40  extracellularperiplasm
   3 Hydroxyphenylbutanoic acid [periplasm] <=> 3 Hydroxyphenylbutanoic acid [extracellular space]

1074. 5 deoxyribos 5 ylhomocysteinase, EC 4.4.1.21
   H2O + S-Ribosyl-L-homocysteine => L-Homocysteine + D-Ribose  (cytosol)

1075. Ribokinase, EC 2.7.1.15
   ATP + D-Ribose => ADP + H+ + Alpha-D-Ribose 5-phosphate  (cytosol)
   Genes: YP_001084951.1

1076. Ribose 5-phosphate phosphatase
   H2O + Alpha-D-Ribose 5-phosphate => Phosphate + D-Ribose  (cytosol)
   Genes: YP_001083752.1 or YP_001084687.1

1077. D-ribose transport via ABC system, EC 3.6.3.17
   ATP [cytosol] + H2O [cytosol] + D-Ribose [extracellular space] => ADP [cytosol] + H+ [cytosol] + Phosphate [cytosol] + D-Ribose [cytosol]
   Genes: YP_001084391.1

1078. L-Rhamnose transport (transport mechanism unknown - evidence from biolog data)
   L-Rhamnose [extracellular space] <=> L-Rhamnose [cytosol]

1079. L-rhamnose transport (ATP-dependent)
   ATP [cytosol] + H2O [cytosol] + L-Rhamnose [extracellular space] => ADP [cytosol] + H+ [cytosol] + Phosphate [cytosol] + L-Rhamnose [cytosol]
   Genes: YP_001085397.1

1080. Salmochelin s2 Fe III import
   H+ [periplasm] + Salmochelin-S2-Fe-III [extracellular space] => H+ [cytosol] + Salmochelin-S2-Fe-III [periplasm]
   Genes: YP_001084014.1

1081. Salmochelin s2 Fe III transport via ABC system periplasm
   ATP [cytosol] + H2O [cytosol] + Salmochelin-S2-Fe-III [periplasm] => ADP [cytosol] + H+ [cytosol] + Phosphate [cytosol] + Salmochelin-S2-Fe-III [cytosol]

1082. Salmochelin s2 Fe III reduction and offloading
   FADH2 + 2 Salmochelin-S2-Fe-III => FAD + 2 Fe2+ + 2 Salmochelin-S2  (cytosol)

1083. Salmochelin s2 hydrolase
   H2O + Salmochelin-S2 => Salmochelin-S1 + Salmochelin-SX  (cytosol)

1084. Salmochelin s1 hydrolase
   H2O + Salmochelin-S1 => 2,3-dihydroxybenzoylserine + Salmochelin-SX + H+  (cytosol)

1085. 2 3 dihydroxybenzoylserine hydrolase
   2,3-dihydroxybenzoylserine + H2O => 2,3-Dihydroxybenzoate + L-Serine  (cytosol)

1086. 2,3-dihydroxybenzoate adenylate synthase, EC 2.7.7.58
   2,3-Dihydroxybenzoate + ATP + H+ => (2,3-Dihydroxybenzoyl)adenylate + Diphosphate  (cytosol)
   Genes: YP_001085402.1 or YP_001085593.1

1087. Enterochelin synthase
   3 (2,3-Dihydroxybenzoyl)adenylate + 3 L-seryl-AMP => 6 AMP + Enterochelin + 9 H+  (cytosol)

1088. Glycosyl transferase
   Enterochelin + UDPglucose => Enterobactin monoglycosylated + H+ + UDP  (cytosol)

1089. Glycosyl transferase
   Enterobactin monoglycosylated + UDPglucose => H+ + Salmochelin-S4 + UDP  (cytosol)

1090. Salmochelin S4 transport via ABC system periplasm
   ATP [cytosol] + H2O [cytosol] + Salmochelin-S4 [cytosol] => ADP [cytosol] + H+ [cytosol] + Phosphate [cytosol] + Salmochelin-S4 [periplasm]
   Genes: YP_001084272.1

1091. Salmochelin s4 hydrolase
   H2O + Salmochelin-S4 => Salmochelin-S2  (periplasm)
   Genes: YP_001085303.1

1092. Salmochelin s2 secretion
   Salmochelin-S2 [periplasm] => Salmochelin-S2 [extracellular space]

1093. Enterochelin transport2 via ABC system periplasm
   ATP [cytosol] + Enterochelin [cytosol] + H2O [cytosol] => ADP [cytosol] + Enterochelin [periplasm] + H+ [cytosol] + Phosphate [cytosol]
   Genes: YP_001084272.1

1094. Enterochelin transport (secretion periplasm)
   Enterochelin [periplasm] + H+ [periplasm] => Enterochelin [extracellular space] + H+ [cytosol]
   Genes: YP_001083332.1

1095. (L-seryl)adenylate synthase
   ATP + H+ + L-Serine <=> Diphosphate + L-seryl-AMP  (cytosol)
   Genes: YP_001085670.1

1096. L-serine via sodium symport (periplasm)
   Sodium [periplasm] + L-Serine [periplasm] <=> Sodium [cytosol] + L-Serine [cytosol]
   Genes: YP_001084567.1

1097. L-serine export via facilitated transport
   L-Serine [cytosol] => L-Serine [periplasm]
   Genes: YP_001085633.1

1098. Salmochelin SX facilitated transport periplasm
   Salmochelin-SX [periplasm] <=> Salmochelin-SX [cytosol]

1099. Salmochelin S4 Fe III transport via ton system extracellular
   H+ [periplasm] + Salmochelin-S4-Fe-III [extracellular space] => H+ [cytosol] + Salmochelin-S4-Fe-III [periplasm]
   Genes: (YP_001084632.1 and YP_001084634.1) or (YP_001084014.1 and YP_001084632.1 and YP_001084634.1) or (YP_001084014.1 and YP_001084632.1 and YP_001085610.1) or (YP_001084014.1 and YP_001085610.1 and YP_001085611.1) or (YP_001084632.1 and YP_001084634.1 and YP_001084636.1) or (YP_001084636.1 and YP_001085610.1 and YP_001085611.1)

1100. Salmochelin s4 fe3 hydrolase
   H2O + Salmochelin-S4-Fe-III => Salmochelin-S2-Fe-III  (periplasm)
   Genes: YP_001085303.1

1101. Salmochelin SX via diffusion extracellular to periplasm
   Salmochelin-SX [extracellular space] <=> Salmochelin-SX [periplasm]

1102. SALCt
   Salicylate [extracellular space] <=> Salicylate [cytosol]

1103. D-sorbitol transport via PEP:Pyr PTS
   Phosphoenolpyruvate [cytosol] + D-Sorbitol [extracellular space] => Pyruvate [cytosol] + D-Sorbitol 6-phosphate [cytosol]
   Genes: YP_001083470.1 or (YP_001083470.1 and YP_001083642.1)

1104. Se-Adenosylselenohomocysteine hydrolase, EC 3.3.1.1
   H2O + Se-Adenosylselenohomocysteine => Adenosine + Selenohomocysteine  (cytosol)

1105. Se-Adenosylselenohomocysteine hydrolase, EC 3.3.1.1
   H2O + Se-Adenosylselenohomocysteine <=> Adenosine + Selenohomocysteine  (cytosol)
   Genes: YP_001085358.1

1106. SELt
   Selenate [extracellular space] <=> Selenate [cytosol]

1107. Selenate adenylyltransferase, EC 2.7.7.4
   ATP + H+ + Selenate => Adenylylselenate + Diphosphate  (cytosol)
   Genes: YP_001084034.1 and YP_001084035.1

1108. Adenylyl-selenate kinase, EC 2.7.1.25
   Adenylylselenate + ATP => 3'-Phosphoadenylylselenate + ADP + H+  (cytosol)

1109. Phosphoadenylyl selenate reductase  glutaredoxin
   3'-Phosphoadenylylselenate + Glutaredoxin (reduced) => Glutaredoxin (oxidized) + 2 H+ + Adenosine 3',5'-bisphosphate + Selenite  (cytosol)
   Genes: YP_001083584.1

1110. Glutaredoxin reductase, EC 1.8.4.2
   Glutaredoxin (oxidized) + 2 Reduced glutathione => Glutaredoxin (reduced) + Oxidized glutathione  (cytosol)
   Genes: YP_001083584.1 or YP_001084966.1

1111. Adenosine 5  phosphosulfate reductase
   Adenosine 5'-phosphosulfate + Glutaredoxin (reduced) => AMP + Glutaredoxin (oxidized) + 2 H+ + Sulfite  (cytosol)
   Genes: YP_001083584.1

1112. Phosphoadenylyl-sulfate reductase (glutaredoxin), EC 1.8.4.8
   Glutaredoxin (reduced) + 3'-Phosphoadenylyl sulfate => Glutaredoxin (oxidized) + 2 H+ + Adenosine 3',5'-bisphosphate + Sulfite  (cytosol)
   Genes: YP_001083584.1 or YP_001084966.1

1113. Ribonucleoside-diphosphate reductase (ADP) (glutaredoxin)
   ADP + Glutaredoxin (reduced) => DADP + Glutaredoxin (oxidized) + H2O  (cytosol)
   Genes: YP_001084966.1

1114. Ribonucleoside-diphosphate reductase (GDP) (glutaredoxin)
   GDP + Glutaredoxin (reduced) => DGDP + Glutaredoxin (oxidized) + H2O  (cytosol)
   Genes: YP_001084966.1

1115. Ribonucleoside-diphosphate reductase (CDP) (glutaredoxin)
   CDP + Glutaredoxin (reduced) => DCDP + Glutaredoxin (oxidized) + H2O  (cytosol)
   Genes: YP_001084966.1

1116. Ribonucleoside-diphosphate reductase (UDP) (glutaredoxin)
   Glutaredoxin (reduced) + UDP => DUDP + Glutaredoxin (oxidized) + H2O  (cytosol)
   Genes: YP_001084966.1

1117. Selenate transport via diffusion (extracellular to periplasm)
   Selenate [extracellular space] <=> Selenate [periplasm]

1118. Selenatenate transport via ABC system (periplasm)
   ATP [cytosol] + H2O [cytosol] + Selenate [periplasm] => ADP [cytosol] + H+ [cytosol] + Phosphate [cytosol] + Selenate [cytosol]
   Genes: YP_001084316.1 or YP_001084390.1 or YP_001086202.1

1119. Tripeptide transport
   ATP [cytosol] + H2O [cytosol] + Serine-glutamine-glycine tripeptide [extracellular space] => ADP [cytosol] + H+ [cytosol] + Phosphate [cytosol] + Serine-glutamine-glycine tripeptide [cytosol]
   Genes: YP_001084640.1 and YP_001084641.1

1120. Aminopeptidase
   H2O + Serine-glutamine-glycine tripeptide => L-Glutamate + Glycine + L-Serine + H+  (cytosol)
   Genes: YP_001084073.1

1121. Siroheme ton dependend transport system  extracellular to periplasm
   H+ [periplasm] + Siroheme C42H36FeN4O16 [extracellular space] => H+ [cytosol] + Siroheme C42H36FeN4O16 [periplasm]
   Genes: YP_001085610.1 and YP_001085611.1 and YP_001085837.1

1122. Siroheme transport via ABC system  periplasm to cytosol
   ATP [cytosol] + H2O [cytosol] + Siroheme C42H36FeN4O16 [periplasm] => ADP [cytosol] + H+ [cytosol] + Phosphate [cytosol] + Siroheme C42H36FeN4O16 [cytosol]

1123. SKMt2
   H+ [extracellular space] + Shikimate [extracellular space] => H+ [cytosol] + Shikimate [cytosol]
   Genes: YP_001085868.1

1124. QSDH
   Pyrroloquinoline-quinone + Shikimate <=> 3-Dehydroshikimate + Reduced pyrroloquinoline-quinone  (cytosol)
   Genes: YP_001084909.1

1125. Shikimate transport via diffusion (extracellular to periplasm)
   Shikimate [extracellular space] <=> Shikimate [periplasm]

1126. Shikimate transport in via proton symport (periplasm)
   H+ [periplasm] + Shikimate [periplasm] => H+ [cytosol] + Shikimate [cytosol]
   Genes: YP_001083197.1 or YP_001084361.1

1127. Selenite transport via diffusion (extracellular to periplasm)
   Selenite [extracellular space] <=> Selenite [periplasm]

1128. Selenite ABC transporter (periplasm)
   ATP [cytosol] + H2O [cytosol] + Selenite [periplasm] => ADP [cytosol] + H+ [cytosol] + Phosphate [cytosol] + Selenite [cytosol]
   Genes: YP_001086202.1

1129. Sulfite transport via diffusion (extracellular to periplasm)
   Sulfite [extracellular space] <=> Sulfite [periplasm]
   Genes: YP_001083918.1 or YP_001084067.1

1130. Sulfite transport via ABC system (periplasm)
   ATP [cytosol] + H2O [cytosol] + Sulfite [periplasm] => ADP [cytosol] + H+ [cytosol] + Phosphate [cytosol] + Sulfite [cytosol]
   Genes: YP_001084390.1 or YP_001086202.1

1131. Sulfate transport in via proton symport
   H+ [extracellular space] + Sulfate [extracellular space] => H+ [cytosol] + Sulfate [cytosol]
   Genes: YP_001083293.1

1132. Sulfate transport via diffusion (extracellular to periplasm)
   Sulfate [extracellular space] <=> Sulfate [periplasm]
   Genes: YP_001083918.1 or YP_001084067.1

1133. Sulfate transport via ABC system (periplasm), EC 3.6.3.25
   ATP [cytosol] + H2O [cytosol] + Sulfate [periplasm] => ADP [cytosol] + H+ [cytosol] + Phosphate [cytosol] + Sulfate [cytosol]
   Genes: YP_001084390.1 or YP_001086202.1

1134. Phosphoserine:homoserine phosphotransferase
   L-Homoserine + O-Phospho-L-serine => O-Phospho-L-homoserine + L-Serine  (cytosol)
   Genes: YP_001084989.1

1135. Succinate transport via proton symport
   H+ [extracellular space] + Succinate [extracellular space] => H+ [cytosol] + Succinate [cytosol]
   Genes: YP_001083969.1

1136. Succinate dehyrdogenase
   FADH2 + Ubiquinone-8 + 2 H+ => FAD + Ubiquinol-8  (cytosol)
   Genes: (YP_001083439.1 and YP_001085646.1 and YP_001085647.1) or (YP_001085726.1 and YP_001085727.1 and YP_001085728.1 and YP_001085729.1)

1137. Sucrose transport transport via diffusion (extracellular to periplasm)
   Sucrose [extracellular space] <=> Sucrose [periplasm]

1138. Sucrose transport via PEP:Pyr  (periplasm)
   Phosphoenolpyruvate [cytosol] + Sucrose [periplasm] => Pyruvate [cytosol] + Sucrose 6-phosphate [cytosol]
   Genes: YP_001083470.1

1139. Sucrose transport via PEP:Pyr PTS
   Phosphoenolpyruvate [cytosol] + Sucrose [extracellular space] => Pyruvate [cytosol] + Sucrose 6-phosphate [cytosol]
   Genes: YP_001083470.1 or (YP_001083470.1 and YP_001083642.1)

1140. Sulfoaceate transport via diffusion (extracellular to periplasm)
   Sulfoacetate [extracellular space] <=> Sulfoacetate [periplasm]
   Genes: YP_001083918.1 or YP_001084067.1

1141. Sulfoacetate transport via ABC system (periplasm)
   ATP [cytosol] + H2O [cytosol] + Sulfoacetate [periplasm] => ADP [cytosol] + H+ [cytosol] + Phosphate [cytosol] + Sulfoacetate [cytosol]
   Genes: YP_001084315.1 or YP_001084316.1 or YP_001085102.1

1142. FMNH2-dependent monooxygenase (sulfoacetate)
   Reduced FMN + O2 + Sulfoacetate + H+ => FMN C17H19N4O9P + Glyoxylate + H2O + Sulfite  (cytosol)
   Genes: YP_001083125.1

1143. Sulfate transport via ABC system, EC 3.6.3.25
   ATP [cytosol] + H2O [cytosol] + Sulfate [extracellular space] => ADP [cytosol] + H+ [cytosol] + Phosphate [cytosol] + Sulfate [cytosol]
   Genes: YP_001084390.1 or (YP_001085550.1 and YP_001085553.1 and YP_001085554.1 and YP_001085555.1)

1144. Taurine transport via ABC system, EC 3.6.3.36
   ATP [cytosol] + H2O [cytosol] + Taurine [extracellular space] => ADP [cytosol] + H+ [cytosol] + Phosphate [cytosol] + Taurine [cytosol]
   Genes: YP_001084316.1 or YP_001084472.1 or YP_001084473.1 or YP_001084474.1 or YP_001084751.1 or (YP_001083123.1 and YP_001083124.1 and YP_001083126.1) or (YP_001083123.1 and YP_001083124.1 and YP_001083127.1)

1145. FMNH2 dependent monooxygenase
   Reduced FMN + O2 + Taurine + H+ => Aminoacetaldehyde + FMN C17H19N4O9P + H2O + Sulfite  (cytosol)
   Genes: YP_001083125.1

1146. Taurine transport via diffusion (extracellular to periplasm)
   Taurine [extracellular space] <=> Taurine [periplasm]
   Genes: YP_001083918.1 or YP_001084067.1

1147. Taurine transport via ABC system (periplasm), EC 3.6.3.36
   ATP [cytosol] + H2O [cytosol] + Taurine [periplasm] => ADP [cytosol] + H+ [cytosol] + Phosphate [cytosol] + Taurine [cytosol]
   Genes: YP_001084315.1 or YP_001084316.1

1148. Tricarballylate transport into periplasm
   Tricarballylate [extracellular space] => Tricarballylate [periplasm]

1149. Tricarballylate transport in via proton symport
   H+ [periplasm] + Tricarballylate [periplasm] => H+ [cytosol] + Tricarballylate [cytosol]
   Genes: YP_001083770.1

1150. Tricarballylate oxidase
   Ubiquinone-8 + Tricarballylate => Cis-Aconitate + Ubiquinol-8  (cytosol)
   Genes: YP_001083766.1 and YP_001083767.1

1151. Thiocyanate transport via diffusion (extracellular to periplasm)
   Thiocyanate [extracellular space] <=> Thiocyanate [periplasm]

1152. Thiocyanate transport via diffusion  periplasm to periplasm
   Thiocyanate [periplasm] <=> Thiocyanate [cytosol]
   Genes: none (spontaneous)

1153. NAD(P) transhydrogenase, EC 1.6.1.1
   2 H+ [extracellular space] + NADH [cytosol] + NADP+ [cytosol] => 2 H+ [cytosol] + NAD+ [cytosol] + NADPH [cytosol]
   Genes: YP_001085352.1

1154. Thiamine transport via diffusion (extracellular to periplasm)
   Thiamin [extracellular space] <=> Thiamin [periplasm]

1155. Thiamine transport via ABC system (periplasm)
   ATP [cytosol] + H2O [cytosol] + Thiamin [periplasm] => ADP [cytosol] + H+ [cytosol] + Phosphate [cytosol] + Thiamin [cytosol]
   Genes: YP_001085397.1

1156. Thymine reversible transport via facilated diffusion
   Thymine [extracellular space] <=> Thymine [cytosol]

1157. Trehalose  transport via ABC system
   ATP [cytosol] + H2O [cytosol] + Trehalose [extracellular space] => ADP [cytosol] + H+ [cytosol] + Phosphate [cytosol] + Trehalose [cytosol]
   Genes: YP_001084391.1

1158. Trehalose transport via PEP:Pyr PTS, EC 2.7.1.69
   Phosphoenolpyruvate [cytosol] + Trehalose [extracellular space] => Pyruvate [cytosol] + Alpha,alpha'-Trehalose 6-phosphate [cytosol]
   Genes: YP_001083470.1 or (YP_001083470.1 and YP_001083642.1)

1159. Trehalose transport via diffusion (extracellular to periplasm)
   Trehalose [extracellular space] <=> Trehalose [periplasm]

1160. Trehalose transport via PEP:Pyr PTS (periplasm), EC 2.7.1.69
   Phosphoenolpyruvate [cytosol] + Trehalose [periplasm] => Pyruvate [cytosol] + Alpha,alpha'-Trehalose 6-phosphate [cytosol]
   Genes: YP_001083470.1

1161. L tryptophan reversible transport via proton symport
   H+ [extracellular space] + L-Tryptophan [extracellular space] => H+ [cytosol] + L-Tryptophan [cytosol]
   Genes: YP_001084115.1 or YP_001085469.1 or YP_001086404.1

1162. L-tryptophan transport out (periplasm)
   L-Tryptophan [cytosol] => L-Tryptophan [periplasm]
   Genes: YP_001085230.1

1163. L-tryptophan reversible transport via proton symport (periplasm)
   H+ [periplasm] + L-Tryptophan [periplasm] => H+ [cytosol] + L-Tryptophan [cytosol]
   Genes: YP_001085230.1

1164. Tartronate semialdehyde reductase (NADP)
   2-Hydroxy-3-oxopropanoate + H+ + NADPH => (R)-Glycerate + NADP+  (cytosol)
   Genes: YP_001084819.1

1165. Thiosulfate transport via diffusion (extracellular to periplasm)
   Thiosulfate [extracellular space] <=> Thiosulfate [periplasm]
   Genes: YP_001083918.1 or YP_001084067.1

1166. Thiosulfate transport via ABC system (periplasm), EC 3.6.3.25
   ATP [cytosol] + H2O [cytosol] + Thiosulfate [periplasm] => ADP [cytosol] + H+ [cytosol] + Phosphate [cytosol] + Thiosulfate [cytosol]
   Genes: YP_001084390.1 or YP_001086202.1

1167. Tetradecanoate transport via facilitated irreversible diffusion (extracellular to periplasm)
   Tetradecanoate (n-C14:0) [extracellular space] => Tetradecanoate (n-C14:0) [periplasm]

1168. L tyrosine reversible transport via proton symport
   H+ [extracellular space] + L-Tyrosine [extracellular space] => H+ [cytosol] + L-Tyrosine [cytosol]
   Genes: YP_001084115.1 or YP_001085469.1 or YP_001086404.1

1169. UDDH23
   H2O + UDP-2,3-bis(3-hydroxytetradecanoyl)glucosamine => 2 H+ + 2,3-Bis(3-hydroxytetradecanoyl)-beta-D-glucosaminyl 1-phosphate + UMP  (cytosol)
   Genes: YP_001085139.1

1170. Uracil transport in via proton symport
   H+ [extracellular space] + Uracil [extracellular space] => H+ [cytosol] + Uracil [cytosol]
   Genes: YP_001084533.1 or YP_001086441.1

1171. Uracil transport via diffusion (extracellular to periplasm)
   Uracil [extracellular space] <=> Uracil [periplasm]

1172. Uracil transport in via proton symport (periplasm)
   H+ [periplasm] + Uracil [periplasm] => H+ [cytosol] + Uracil [cytosol]
   Genes: YP_001086345.1

1173. Uricase, EC 1.7.3.3
   2 H2O + O2 + Urate => Allantoin + CO2 + Hydrogen peroxide  (cytosol)
   Genes: YP_001084476.1 and YP_001086343.1

1174. Uridine transport via diffusion (extracellular to periplasm)
   Uridine [extracellular space] <=> Uridine [periplasm]
   Genes: YP_001086346.1

1175. Urate oxidase, EC 1.7.3.3
   H2O + O2 + Urate => 5-Hydroxyisourate + Hydrogen peroxide  (cytosol)
   Genes: YP_001084325.1

1176. Hydroxyisourate hydrolase, EC 3.5.2.17
   5-Hydroxyisourate + H2O <=> 5-Hydroxy-2-oxo-4-ureido-2,5-dihydro-1H-imidazole-5-carboxylate + H+  (cytosol)
   Genes: YP_001086344.1

1177. 2 oxo 4 hydroxy 4 carboxy 5 ureidoimidazoline decarboxylase  alltn R producing
   5-Hydroxy-2-oxo-4-ureido-2,5-dihydro-1H-imidazole-5-carboxylate + H+ => Allantoin + CO2  (cytosol)
   Genes: none (spontaneous)

1178. L valine reversible transport via proton symport
   H+ [extracellular space] + L-Valine [extracellular space] => H+ [cytosol] + L-Valine [cytosol]
   Genes: YP_001084970.1 or YP_001086276.1

1179. L-valine transport out via proton antiport (periplasm)
   H+ [periplasm] + L-Valine [cytosol] => H+ [cytosol] + L-Valine [periplasm]
   Genes: YP_001084507.1

1180. L-valine reversible transport via proton symport (periplasm)
   H+ [periplasm] + L-Valine [periplasm] => H+ [cytosol] + L-Valine [cytosol]
   Genes: YP_001084507.1

1181. L-valine transport via diffusion (extracellular to periplasm)
   L-Valine [extracellular space] <=> L-Valine [periplasm]
   Genes: YP_001083918.1 or YP_001084067.1

1182. Vanillin transport via diffusion  extracellular to periplasm
   Vanillin [extracellular space] <=> Vanillin [periplasm]
   Genes: YP_001084241.1

1183. Vanillinproton symport transport
   H+ [periplasm] + Vanillin [periplasm] => H+ [cytosol] + Vanillin [cytosol]
   Genes: YP_001084149.1

1184. Vanillate transport via diffusion  extracellular to periplasm
   Vanillate [extracellular space] <=> Vanillate [periplasm]
   Genes: YP_001084241.1

1185. Vanillateproton symport transport
   H+ [periplasm] + Vanillate [periplasm] => H+ [cytosol] + Vanillate [cytosol]
   Genes: YP_001084149.1

1186. Xanthine transport in via proton symport
   H+ [extracellular space] + Xanthine [extracellular space] => H+ [cytosol] + Xanthine [cytosol]
   Genes: YP_001085844.1

1187. Xanthine reversible transport (periplasm)
   Xanthine [periplasm] <=> Xanthine [cytosol]

1188. Xanthine transport in via proton symport (periplasm)
   H+ [periplasm] + Xanthine [periplasm] => H+ [cytosol] + Xanthine [cytosol]
   Genes: YP_001086345.1